Regulon: ZntR regulon
Species: Shewanella baltica OS155
Database: RegPrecise 3
Biological process: Zinc resistance; Cadmium resistance
Effector: Zinc ion, (Zn2+); Cadmium, ion (Cd2+)
Regulator family: MerR
Regulator locus tag: Sbal_0421
Regulog: ZntR - Shewanellaceae
Regulator type: Transcription factor
Regulation mode: activator
Size: 2 genes in 1 operons
Method: comparative genomics reconstruction; positions are relative to the first gene's start codon

Regulated operons:
- zntR-PF03773. Site: ACCTTGGAGTAGGCTCCAAGGT at -96 (score 7). Genes: zntR (Sbal_0421): Zinc resistance transcriptional regulator, MerR family; PF03773 (Sbal_0422): Putative permease of unknown function DUF318.
